Ligand: IGFBPL1
Organism: Homo sapiens
Protein name: Insulin-like growth factor-binding protein-like 1

Receptors in cell-cell communication lists:
DCC (Netrin receptor DCC): listed by Cellinker (via LIANA), ICELLNET v2, LIANA consensus, NicheNet v2; Growth factor; PMID 32822567
IGDCC3 (Immunoglobulin superfamily DCC subclass member 3): listed by ICELLNET v2; Growth factor; PMID 32822567
IGDCC4 (Immunoglobulin superfamily DCC subclass member 4): listed by ICELLNET v2; Growth factor; PMID 32822567
IL6R (Interleukin-6 receptor subunit alpha): listed by ICELLNET v2; Cytokine; PMID 32822567
ISLR2 (Immunoglobulin superfamily containing leucine-rich repeat protein 2): listed by ICELLNET v2; Growth factor: Insulin family; PMID 32822567
NEO1 (Neogenin): listed by ICELLNET v2; Growth factor; PMID 32822567
PRTG (Protogenin): listed by ICELLNET v2; PMID 32822567